BioModels BIOMD0000000401: Ayati2010_BoneRemodelingDynamics_NormalCondition

Organism: Chordata
Publication: PMID 20406449
Annotated as: GO:0046850, DOID:9538

This a model from the article:
A mathematical model of bone remodeling dynamics for normal bone cell populations and myeloma bone disease
Bruce P Ayati, Claire M Edwards, Glenn F Webb and John P Wikswo. Biology Direct2010 Apr 20;5(28). 20406449,
Abstract:
BACKGROUND:
Multiple myeloma is a hematologic malignancy associated with the development of a destructive osteolytic bone disease. RESULTS:
Mathematical models are developed for normal bone remodeling and for the dysregulated bone remodeling that occurs in myeloma bone disease. The models examine the critical signaling between osteoclasts (bone resorption) and osteoblasts (bone formation). The interactions of osteoclasts and osteoblasts are modeled as a system of differential equations for these cell populations, which exhibit stable oscillations in the normal case and unstable oscillations in the myeloma case. In the case of untreated myeloma, osteoclasts increase and osteoblasts decrease, with net bone loss as the tumor grows. The therapeutic effects of targeting both myeloma cells and cells of the bone marrow microenvironment on these dynamics are examined. CONCLUSIONS:
The current model accurately reflects myeloma bone disease and illustrates how treatment approaches may be investigated using such computational approaches.
Note:
The paper describes three models 1) Zero-dimensional Bone Model without Tumour, 2) Zero-dimensional Bone Model with Tumour and 3) Zero-dimensional Bone Model with Tumour and Drug Treatment. This model corresponds to the Zero-dimensional Bone Model without Tumour.
Typos in the publication:
Equation (4): The first term should be (β1/α1)^(g12/Γ) and not (β2/α2)^(g12/Γ)
Equation (14): The first term should be (β1/α1)^(((g12/(1+r12))/Γ) and not (β2/α2)^(((g12/(1+r12))/Γ)
Equation (13): The first term should be (β1/α1)^((1-g22+r22)/Γ) and not (β1/α1)^((1-g22-r22)/Γ)
All these corrections has been implemented in the model, with the authors agreement.
Beyond these, there are several mismatches between the equation numbers that are mentioned in for each equation and the reference that has been made to these equations in the figure legend.

Compartments: Compartment (size 1) BTO:0000140

Species
- Osteoclasts: symbol C; initial 11.06; BTO:0000968
- Osteoblasts: symbol B; initial 212.13; BTO:0001593
- BoneMass: symbol z; initial 100

Rules and equations
- d(C)/dt = alpha1 * C^g11 * B^g21 - beta1 * C
- d(B)/dt = alpha2 * C^g12 * B^g22 - beta2 * B
- d(z)/dt = k2 * y2 - k1 * y1
- y1 = {C - C_bar if C > C_bar; otherwise 0}
- y2 = {B - B_bar if B > B_bar; otherwise 0}
- C_bar = (beta1 / alpha1)^((1 - g22) / gamma) * (beta2 / alpha2)^(g21 / gamma)
- B_bar = (beta1 / alpha1)^(g12 / gamma) * (beta2 / alpha2)^((1 - g11) / gamma)
- gamma = g12 * g21 - (1 - g11) * (1 - g22)

Parameters
alpha1 = 3; beta1 = 0.2; alpha2 = 4; beta2 = 0.02; k1 = 0.24; k2 = 0.0017; g11 = 0.5; g21 = -0.5; g12 = 1; g22 = 0